MNXR111557: theophylline:oxygen oxidoreductase (N1-demethylating)

Reaction: formaldehyde + 3-methylxanthine + NADP(+) + H2O = H(+) + theophylline + O2 + NADPH
Mass and charge balanced.
Compounds:
- formaldehyde (MNXM1364673; chebi:16842), CH2O, charge 0, SMILES [H]C([H])=O
- 3-methylxanthine (MNXM1890; chebi:62208), C6H6N4O2, charge 0, SMILES CN1C(=O)NC(=O)C2=C1N=CN2
- NADP(+) (MNXM5; chebi:58349), C21H25N7O17P3, charge -3, SMILES NC(=O)C1=CC=C[N+]([C@@H]2O[C@H](COP(=O)([O-])OP(=O)([O-])OC[C@H]3O[C@@H](N4C=NC5=C4N=CN=C5N)[C@H](OP(=O)([O-])[O-])[C@@H]3O)[C@@H](O)[C@H]2O)=C1
- H2O (WATER; mnx:WATER), H2O, charge 0, SMILES [H]O[H]
- H(+) (MNXM1; mnx:PROTON), H, charge 1, SMILES [H+]
- theophylline (MNXM2291; chebi:28177), C7H8N4O2, charge 0, SMILES CN1C(=O)C2=C(N=CN2)N(C)C1=O
- O2 (MNXM735438; chebi:15379), O2, charge 0, SMILES O=O
- NADPH (MNXM738702; chebi:57783), C21H26N7O17P3, charge -4, SMILES NC(=O)C1=CN([C@@H]2O[C@H](COP(=O)([O-])OP(=O)([O-])OC[C@H]3O[C@@H](N4C=NC5=C4N=CN=C5N)[C@H](OP(=O)([O-])[O-])[C@@H]3O)[C@@H](O)[C@H]2O)C=CC1
EC numbers: 1.13.12.-; 1.14.13.178 (methylxanthine N(1)-demethylase)

The same reaction in each source database:
- KEGG R07974 (theophylline:oxygen oxidoreductase (N1-demethylating)): Theophylline + NADPH + H+ + Oxygen <=> 3-Methylxanthine + NADP+ + Formaldehyde + H2O
- Rhea 36275: theophylline + NADPH + O2 + H(+) = 3-methylxanthine + formaldehyde + NADP(+) + H2O
- ModelSEED rxn07764 (R07974): NADPH + O2 + H+ + Theophylline = H2O + NADP + Formaldehyde + 3-Methylxanthine
- VMH THPNOR: Nicotinamide adenine dinucleotide phosphate - reduced + O2 + h + 1,3-Dimethylxanthine => Water + Nicotinamide adenine dinucleotide phosphate + formaldehyde + 3-Methylxanthine
